# GATB
Organism: Homo sapiens
Identifier: O75879
Protein name: Glutamyl-tRNA(Gln) amidotransferase subunit B, mitochondrial

Regulation collected from pathway and interaction resources:
1. AR (Androgen receptor) regulates transcription of GATB [HTRIdb; PMID 20610535]
2. Binding partners, no direction known: QRSL1 [HINT, IntAct; PMID 19805282, 33961781, 28514442]

Intercellular roles and location: intracellular